EC 4.1.99.1: tryptophanase (BRENDA) (part 5 of 5)
Reaction: L-tryptophan + H2O = indole + pyruvate + NH3

Protein in Porphyromonas gingivalis W83: studied in [Yoshida 2009]
Substrates and products in Porphyromonas gingivalis W83: L-Trp + H2O -> indole + pyruvate + NH4+ [Yoshida 2009]; tryptophanase does not degrade L-alanine, L-serine or L-cysteine [Yoshida 2009]; S-ethyl-L-cysteine + H2O -> ? [Yoshida 2009]; S-methyl-L-cysteine + H2O -> ? [Yoshida 2009]

Protein in Vibrio cholerae O1 ATCC 39541: tnaA (A5EYI0) [Nuidate 2015]
Natural substrates and products in Vibrio cholerae O1 ATCC 39541: L-tryptophan + H2O -> indole + pyruvate + NH3 [Nuidate 2015]
Substrates and products in Vibrio cholerae O1 ATCC 39541: coupled assay: the decrease in NADH absorbance at 340 nm in the presence of LDH is used to determine Trpase activity after adding the substrate. L-Phenylalanine and L-serine are no substrates [Nuidate 2015]; S-benzyl-L-cysteine + H2O -> phenylmethanethiol + pyruvate + NH3 [Nuidate 2015]; S-methyl-L-cysteine + H2O -> methanethiol + pyruvate + NH3 [Nuidate 2015]

Protein in Prevotella intermedia ATCC 25611: tnaA (E9RK37) [Sasaki-Imamura 2011]
Substrates and products in Prevotella intermedia ATCC 25611: L-tryptophan + H2O -> indole + pyruvate + NH3 [Sasaki-Imamura 2011]; S-ethyl-L-cysteine + H2O -> ethanethiol + pyruvate + NH4+ [Sasaki-Imamura 2011]; S-methyl-L-cysteine + H2O -> methanethiol + pyruvate + NH4+ [Sasaki-Imamura 2011]

Protein in Vibrio sp. K-7: studied in [Whitt 1979]
Natural substrates and products in Vibrio sp. K-7: the enzyme is induced by Trp and its analogs, and partially repressed by 0.5% glucose or glycerol [Whitt 1979]
Substrates and products in Vibrio sp. K-7: L-Trp + H2O -> indole + pyruvate + NH4+ [Whitt 1979]

Protein in Escherichia coli B1t-7A: B1t-7A [Mateus 2004]
Substrates and products in Escherichia coli B1t-7A: L-Trp + H2O -> pyruvate + NH3 + indole [Mateus 2004]; Ser + indole -> Trp + H2O [Mateus 2004]

Protein in Rattus norvegicus: studied in [Kim 2008]
Inhibitors (-) in Rattus norvegicus: Bifidobacterium adolescentis SPM0212 (inhibits the proliferation of human colon cancer cell lines and it inhibits harmful fecal enzymes of rat intestinal microflora, including alpha-glucuronidase, alpha-glucosidase, tryptophanase, and urease) [Kim 2008]
Names used in Rattus norvegicus: tryptophanase [Kim 2008]

Protein in Aeromonas sp. / Bacillus sp. (in: Bacteria) / Bacteroides sp. / Corynebacterium sp. / Enterobacter sp. / Erwinia sp. / Kluyvera sp. / Micrococcus sp. / Paracolobactrum sp. / Pasteurella sp. / Photobacterium sp. / Proteus sp. / Sphaerophorus sp.: studied in [Snell 1975]
Substrates and products in Aeromonas sp. / Bacillus sp. (in: Bacteria) / Bacteroides sp. / Corynebacterium sp. / Enterobacter sp. / Erwinia sp. / Kluyvera sp. / Micrococcus sp. / Paracolobactrum sp. / Pasteurella sp. / Photobacterium sp. / Proteus sp. / Sphaerophorus sp.: L-Trp + H2O -> indole + pyruvate + NH4+ [Snell 1975]

Protein in Escherichia coli B / ATCC 11303: B [Simard 1975a, Simard 1975b, Simard 1975c]
Substrates and products in Escherichia coli B / ATCC 11303: L-Trp + H2O -> indole + pyruvate + NH4+ [Simard 1975a, Simard 1975b, Simard 1975c]

Protein in Micrococcus aerogenes / Paracolobactrum coliforme: studied in [Cowell 1973b]
Substrates and products in Micrococcus aerogenes / Paracolobactrum coliforme: L-Trp + H2O -> indole + pyruvate + NH4+ [Cowell 1973b]

Protein in Klebsiella aerogenes SM-18: SM-18 [Kawasaki 1995, Kawasaki 1993]
Substrates and products in Klebsiella aerogenes SM-18: L-Trp + H2O -> indole + pyruvate + NH4+ [Kawasaki 1995, Kawasaki 1993]

Protein in Escherichia coli SVS 370: tnaA (P0A853) [Kogan 2009]
Substrates and products in Escherichia coli SVS 370: L-Trp + H2O -> indole + pyruvate + NH4+ [Kogan 2009]

Protein in Escherichia coli K1: studied in [Chi 2009]
Substrates and products in Escherichia coli K1: L-Trp + H2O -> indole + pyruvate + NH4+ [Chi 2009]

Protein in Escherichia coli O157:H7 Sakai: studied in [Hirakawa 2009]
Natural substrates and products in Escherichia coli O157:H7 Sakai: L-Trp + H2O -> indole + pyruvate + NH4+ [Hirakawa 2009]

Protein in Escherichia coli MG1655: gene tnaA [Li 2013]
Natural substrates and products in Escherichia coli MG1655: L-tryptophan + H2O -> indole + pyruvate + NH3 [Li 2013]

Protein in Symbiobacterium thermophilum T / IAM 14863 / JCM 14929: tnaA2 (P31015) [Watsuji 2014]
Natural substrates and products in Symbiobacterium thermophilum T / IAM 14863 / JCM 14929: L-tryptophan + H2O -> indole + pyruvate + NH3 [Watsuji 2014]

Protein in no activity in Acetobacter sp. / no activity in Achromobacter sp. / no activity in Agrobacterium sp. / no activity in Alcaligenes sp. / no activity in Azotobacter sp. / no activity in Clostridium sp. / no activity in Flavobacterium sp. / no activity in Mycoplasma sp. / no activity in Pseudomonas sp. / no activity in Rhizobium sp. / no activity in Salmonella sp. / no activity in Serratia sp. / no activity in Xanthomonas sp.: studied in [Snell 1975]

References:
[Whitt 1979] Whitt, D.D.; Klug, M.J.; DeMoss, R.D. Trypotophanase from a marine bacterium, Vibrio K-7 synthesis, purification and some chemical catalytic properties (1979), Arch. Microbiol., 122, 169-175.
[Snell 1975] Snell, E.E. Tryptophanase: structure, catalytic activities, and mechanism of action (1975), Adv. Enzymol. Relat. Areas Mol. Biol., 42, 287-333.
[Simard 1975a] Simard, C.; Mardini, A.; Bordeleau, L.M. Differentiation of tryptophanases of five species of Enterobacteriaceae by sulfhydryl groups (1975), Can. J. Microbiol., 21, 841-845.
[Simard 1975b] Simard, C.; Mardini, A.; Bordeleau, L.M. The effect of pyridoxal phosphate on the tryptophanases of five species of Enterobacteriaceae (1975), Can. J. Microbiol., 21, 834-840.
[Simard 1975c] Simard, C.; Mardini, A.; Bordeleau, L.M. Physical and chemical properties of tryptophenases of five species of Enterobacteriaceae (1975), Can. J. Microbiol., 21, 828-833.
[Cowell 1973b] Cowell, J.L.; Moser, K.; DeMoss, R.D. Tryptophanase from Aeromonas liquefaciens. Purification, molecular weight and some chemical, catalytic and immunochemical properties (1973), Biochim. Biophys. Acta, 315, 449-463.
[Kawasaki 1995] Kawasaki, K.; Yokota, A.; Tomita, F. Enzymatic synthesis of L-tryptophan by Enterobacter aerogenes tryptophanase highly expressed in Escherichia coli, and some properties of the purified enzyme (1995), Biosci. Biotechnol. Biochem., 59, 1938-1943.
[Kawasaki 1993] Kawasaki, K.; Yokota, A.; Oita, S.; Kobayashi, C.; Yoshikawa, S.; Kawamoto, S.i.; Takao, S.; Tomita, F. Cloning and characterization of a tryptophanase gene from Enterobacter aerogenes SM-18 [published erratum appears in J Gen Microbiol 1994 Apr;140(Pt 4):999 (1993), J. Gen. Microbiol., 139, 3275-3281.
[Mateus 2004] Mateus, D.M.; Alves, S.S.; Da Fonseca, M.M. Kinetics of L-tryptophan production from indole and L-serine catalyzed by whole cells with tryptophanase activity (2004), J. Biosci. Bioeng., 97, 289-293.
[Kim 2008] Kim, Y.; Lee, D.; Kim, D.; Cho, J.; Yang, J.; Chung, M.; Kim, K.; Ha, N. Inhibition of proliferation in colon cancer cell lines and harmful enzyme activity of colon bacteria by Bifidobacterium adolescentis SPM0212 (2008), Arch. Pharm. Res., 31, 468-473.
[Kogan 2009] Kogan, A.; Gdalevsky, G.Y.; Cohen-Luria, R.; Goldgur, Y.; Phillips, R.S.; Parola, A.H.; Almog, O. Conformational changes and loose packing promote E. coli tryptophanase cold lability (2009), BMC Struct. Biol., 9, 65.
[Chi 2009] Chi, F.; Wang, Y.; Gallaher, T.K.; Wu, C.H.; Jong, A.; Huang, S.H. Identification of IbeR as a stationary-phase regulator in meningitic Escherichia coli K1 that carries a loss-of-function mutation in rpoS (2009), J. Biomed. Biotechnol., 2009, 520283.
[Hirakawa 2009] Hirakawa, H.; Kodama, T.; Takumi-Kobayashi, A.; Honda, T.; Yamaguchi, A. Secreted indole serves as a signal for expression of type III secretion system translocators in enterohaemorrhagic Escherichia coli O157:H7 (2009), Microbiology, 155, 541-550.
[Yoshida 2009] Yoshida, Y.; Sasaki, T.; Ito, S.; Tamura, H.; Kunimatsu, K.; Kato, H. Identification and molecular characterization of tryptophanase encoded by tnaA in Porphyromonas gingivalis (2009), Microbiology, 155, 968-978.
[Sasaki-Imamura 2011] Sasaki-Imamura, T.; Yoshida, Y.; Suwabe, K.; Yoshimura, F.; Kato, H. Molecular basis of indole production catalyzed by tryptophanase in the genus Prevotella (2011), FEMS Microbiol. Lett., 322, 51-59.
[Li 2013] Li, G.; Young, K.D. Indole production by the tryptophanase TnaA in Escherichia coli is determined by the amount of exogenous tryptophan (2013), Microbiology, 159, 402-410.
[Nuidate 2015] Nuidate, T.; Tansila, N.; Chomchuen, P.; Phattaranit, P.; Eangchuan, S.; Vuddhakul, V. Characterization of tryptophanase from Vibrio cholerae (2015), Appl. Biochem. Biotechnol., 175, 243-252 .
[Watsuji 2014] Watsuji, T.O.; Takano, H.; Yamabe, T.; Tamazawa, S.; Ikemura, H.; Ohishi, T.; Matsuda, T.; Shiratori-Takano, H.; Beppu, T.; Ueda, K. Analysis of the tryptophanase expression in Symbiobacterium thermophilum in a coculture with Geobacillus stearothermophilus (2014), Appl. Microbiol. Biotechnol., 98, 10177-10186 .